# 3,4,6-trichloro-cis-1,2-dihydroxycyclohexa-3,5-diene:NAD+ oxidoreductase
KEGG reaction R06832

Equation:
3,4,6-Trichloro-cis-1,2-dihydroxycyclohexa-3,5-diene + NAD+ <=> 3,4,6-Trichlorocatechol + NADH + H+

Compounds:
  NAD+ (C00003, C21H28N7O14P2)
  NADH (C00004, C21H29N7O14P2)
  H+ (C00080, H)
  3,4,6-Trichlorocatechol (C12831, C6H3Cl3O2)
  3,4,6-Trichloro-cis-1,2-dihydroxycyclohexa-3,5-diene (C12832, C6H5Cl3O2)

Substrate-product pairs:
  NAD+ / NADH (RC00001)
  3,4,6-Trichlorocatechol / 3,4,6-Trichloro-cis-1,2-dihydroxycyclohexa-3,5-diene (RC00057)

Pathways:
  Chlorocyclohexane and chlorobenzene degradation (map00361)
  Metabolic pathways (map01100)
  Microbial metabolism in diverse environments (map01120)
  Degradation of aromatic compounds (map01220)

Enzymes:
  chlorobenzene dihydrodiol dehydrogenase (EC 1.3.1.119)

Orthologs:
  cis-1,2-dihydrobenzene-1,2-diol/chlorobenzene dihydrodiol dehydrogenase (todD, tcbB, K16269)

Comment:
  tcbB
